Enzyme: taxane 10beta-hydroxylase
EC 1.14.14.105
Class: Oxidoreductases > Acting on paired donors, with incorporation or reduction of molecular oxygen > With reduced flavin or flavoprotein as one donor, and incorporation of one atom of oxygen into the other donor
Systematic name: taxa-4(20),11-dien-5alpha-yl acetate,[reduced NADPH---hemoprotein reductase]:oxygen oxidoreductase (10beta-hydroxylating)
Also called: CYP725A1 (gene name); 5-alpha-taxadienol-10-beta-hydroxylase

Reaction:
* taxa-4(20),11-dien-5alpha-yl acetate + [reduced NADPH---hemoprotein reductase] + O2 = 10beta-hydroxytaxa-4(20),11-dien-5alpha-yl acetate + [oxidized NADPH---hemoprotein reductase] + H2O

Reactions in KEGG:
* Taxa-4(20),11(12)-dien-5alpha-yl acetate + [Reduced NADPH---hemoprotein reductase] + Oxygen <=> Taxa-4(20),11(12)-dien-5alpha-acetoxy-10beta-ol + [Oxidized NADPH---hemoprotein reductase] + H2O (R06309)
* 5alpha-Acetoxytaxa-4(20),11-dien-13alpha-ol + [Reduced NADPH---hemoprotein reductase] + Oxygen <=> 5alpha-Acetoxytaxa-4(20),11-dien-10beta,13alpha-diol + [Oxidized NADPH---hemoprotein reductase] + H2O (R13831)

Substrates:
* taxa-4(20),11-dien-5alpha-yl acetate; [reduced NADPH---hemoprotein reductase]; O2

Products:
* 10beta-hydroxytaxa-4(20),11-dien-5alpha-yl acetate; [oxidized NADPH---hemoprotein reductase]; H2O

Pathways:
* Diterpenoid biosynthesis (map00904)
* Biosynthesis of secondary metabolites (map01110)

Comment:
* This microsomal cytochrome-P-450 (heme-thiolate) enzyme from the plant Taxus cuspidata is involved in the biosynthesis of the diterpenoid antineoplastic drug taxol (paclitaxel).

Orthologs:
* taxane 10beta-hydroxylase (CYP725A1, K12924)

History:
* EC 1.14.14.105 created 2002 as EC 1.14.13.76, transferred 2018 to EC 1.14.14.105

References:
* Wheeler AL et al. Taxol biosynthesis: differential transformations of taxadien-5 alpha-ol and its acetate ester by cytochrome P450 hydroxylases from Taxus suspension cells. Arch Biochem Biophys 390:265-78 (2001) PMID:11396929
* Jennewein S1 et al. Taxol biosynthesis: taxane 13 alpha-hydroxylase is a cytochrome P450-dependent monooxygenase. Proc Natl Acad Sci U S A 98:13595-600 (2001) PMID:11707604
* Schoendorf A et al. Molecular cloning of a cytochrome P450 taxane 10 beta-hydroxylase cDNA from Taxus and functional expression in yeast. Proc Natl Acad Sci U S A 98:1501-6 (2001) PMID:11171980
